Pyridinium Compounds
Mus musculus, Comparative Toxicogenomics Database, MeSH D011726

Effects on cell and tissue processes:
- Pyridinium Compounds results in decreased evoked excitatory postsynaptic potential, in Neuromuscular Junction, Diaphragm (PMID 28939337)
- Pyridinium Compounds results in decreased involuntary skeletal muscle contraction, in Neuromuscular Junction, Diaphragm (PMID 28939337)
- Pyridinium Compounds results in increased negative regulation of excitatory postsynaptic potential, in Neuromuscular Junction, Diaphragm (PMID 28939337)
- Pyridinium Compounds results in decreased voluntary skeletal muscle contraction, in Neuromuscular Junction, Diaphragm (PMID 28939337)
